Regulon: IlvY regulon
Species: Erwinia amylovora ATCC 49946
Database: RegPrecise 3
Biological process: Branched-chain amino acid biosynthesis
Effector: 2-Acetolactate
Regulator family: LysR
Regulator locus tag: EAM_0156
Regulog: IlvY - Enterobacteriales
Regulator type: Transcription factor
Regulation mode: repressor (activator)
Size: 2 genes in 2 operons
Method: comparative genomics reconstruction; positions are relative to the first gene's start codon

Regulated operons:
Operon ilvY
  Sites: ATTGCTTAAATTGATAT at -70 (score 4.7); GTTGCACATTCTGCAAC at -39 (score 4.8)
  ilvY (EAM_0156): transcriptional activator IlvY
Operon ilvC
  Sites: GTTGCAGAATGTGCAAC at -143 (score 4.8); ATATCAATTTAAGCAAT at -112 (score 4.7)
  ilvC (EAM_0157): ketol-acid reductoisomerase
